A KEGG ortholog group

[Functional classification]
- KEGG Orthology (KO) > Not Included in Pathway or Brite > Unclassified: metabolism > Enzymes with EC numbers
- Enzymes > 2. Transferases > 2.7  Transferring phosphorus-containing groups > 2.7.1  Phosphotransferases with an alcohol group as acceptor > 2.7.1.236  this ortholog

This ortholog is NAD+ 3'-kinase.
KEGG ortholog K25765
Symbol: avrRxo1
EC: 2.7.1.236

[References]
- Schuebel F et al. 3'-NADP and 3'-NAADP, Two Metabolites Formed by the Bacterial Type III Effector AvrRxo1. J Biol Chem 291:22868-22880 (2016) doi:10.1074/jbc.M116.751297
